probable metal transporter (PA1297)

Organism: Pseudomonas aeruginosa PAO1
Location: Cytoplasmic Membrane
General function: cation transport, transmembrane transport
Specific function: cation transmembrane transporter activity